Ligand: IFNA5
Organism: Homo sapiens
Protein name: Interferon alpha-5

Receptors in cell-cell communication lists:
- IFNAR2 (Interferon alpha/beta receptor 2): listed by CellCall (via LIANA), CellTalkDB, ConnectomeDB2025, Guide to Pharmacology (via LIANA), LRdb, NicheNet v1, NicheNet v2, OmniPath ligrecextra, Pavlicev 2017, Qiao 2014, Ramilowski 2015, connectomeDB2020, iTALK; secreted ligand; literature supported; stimulation; PMID 10395669, 21856167, 8969169
- IFNAR1 (Interferon alpha/beta receptor 1): listed by CellCall (via LIANA), CellTalkDB, ConnectomeDB2025, Guide to Pharmacology (via LIANA), LRdb, NicheNet v1, NicheNet v2, OmniPath ligrecextra, Pavlicev 2017, Ramilowski 2015, connectomeDB2020, iTALK; secreted ligand; literature supported; stimulation; PMID 21856167
- IFNAR1+IFNAR2: listed by CellCall (via LIANA), CellChatDB (via LIANA), CellChatDB v2, CellPhoneDB v5, Cellinker (via LIANA), ICELLNET (via LIANA), ICELLNET v2, LIANA consensus, OmniPath ligrecextra; IFN-I signalling; secreted signaling; KEGG: hsa04060; Signaling by Interferon; ligand-receptor; Cytokine: type 2; PMID 15032600, 10395669, 21856167
- IFNA2+IFNAR1+IFNAR2: listed by CellPhoneDB (via LIANA), OmniPath ligrecextra